Amiloride
Homo sapiens, Comparative Toxicogenomics Database, MeSH D000584

Amiloride results in decreased activity of protein:
- CYP1A1, CYP1B1 (PMID 33814510)
- AOC1 (PMID 8144586)
- PLAU (PMID 11454671)
- SLC47A1 (PMID 16928787)

Amiloride results in decreased phosphorylation of protein:
- ERBB2, PDPK1, PPP1CA (PMID 16059913)
- MRLC2 (PMID 11078707)

Amiloride results in decreased expression of protein:
- CCNB1 (PMID 9458082)
- VEGFA (PMID 16884771)

Amiloride results in decreased expression of mRNA:
- DYSF (PMID 15535137)
- VEGFA (PMID 16884771)

Amiloride results in increased expression of mRNA:
- FOS (PMID 12730611)
- MYF5 (PMID 15535137)

Amiloride results in increased expression of protein modified form:
- AGT (PMID 7357812)

Amiloride binds to protein:
- AOC1 (PMID 2217167)

Amiloride results in decreased uptake of protein:
- PDX1 (PMID 16405074)

Interactions in context:
- Amiloride results in decreased phosphorylation of and results in decreased activity of AKT1 protein (PMID 15607733, 16059913)
- Okadaic Acid inhibits the reaction [Amiloride results in decreased phosphorylation of AKT1 protein] (PMID 16059913)
- Amiloride inhibits the reaction [AOC1 protein results in increased degradation of Putrescine] (PMID 8144586)
- Amiloride inhibits the reaction [CACNA1H protein results in increased transport of Calcium] (PMID 9930755)
- Amiloride promotes the reaction [TNFSF10 protein results in increased activity of CASP3 protein] (PMID 15607733)
- Amiloride promotes the reaction [TNFSF10 protein results in increased cleavage of and results in increased activity of CASP3 protein] (PMID 16059913)
- Amiloride promotes the reaction [TNFSF10 protein results in increased activity of CASP8 protein] (PMID 15607733)
- Amiloride promotes the reaction [TNFSF10 protein results in increased cleavage of and results in increased activity of CASP8 protein] (PMID 16059913)
- Amiloride promotes the reaction [TNFSF10 protein results in increased cleavage of and results in increased activity of CASP9 protein] (PMID 16059913)
- Amiloride inhibits the reaction [lipopolysaccharide, E coli O55-B5 results in increased expression of CCL2 protein] (PMID 12107048)
- Amiloride inhibits the reaction [IL1B protein results in increased expression of CXCL8 mRNA] (PMID 12065299)
- Amiloride inhibits the reaction [IL1B protein results in increased secretion of CXCL8 protein] (PMID 12065299)
- Amiloride inhibits the reaction [lipopolysaccharide, E coli O55-B5 results in increased expression of CXCL8 mRNA] (PMID 12107048)
- Amiloride inhibits the reaction [lipopolysaccharide, E coli O55-B5 results in increased expression of CXCL8 protein] (PMID 12107048)
- Amiloride promotes the reaction [TNFSF10 protein affects the localization of CYCS protein] (PMID 15607733)
- GRIP1 gene SNP affects the susceptibility to Amiloride (PMID 25622337)
- Amiloride inhibits the reaction [IFNA2 protein results in increased expression of PLAUR mRNA] (PMID 12070711)
- Amiloride inhibits the reaction [IFNG protein results in increased expression of PLAUR mRNA] (PMID 12070711)
- Amiloride inhibits the reaction [IL1B protein results in increased activity of [RELA protein binds to NFKB1 protein]] (PMID 12065299)
- Amiloride inhibits the reaction [IL1B protein results in increased expression of SELE protein] (PMID 12107048)
- Amiloride inhibits the reaction [IL1B protein results in increased phosphorylation of MAPK1 protein] (PMID 12065299)
- Amiloride inhibits the reaction [IL1B protein results in increased phosphorylation of MAPK3 protein] (PMID 12065299)
- Amiloride inhibits the reaction [lipopolysaccharide, E coli O55-B5 affects the localization of and results in increased activity of NFKB1 protein] (PMID 12107048)
- Amiloride inhibits the reaction [lipopolysaccharide, E coli O55-B5 results in increased degradation of and results in decreased expression of NFKBIA protein] (PMID 12107048)
- Amiloride promotes the reaction [TNFSF10 protein results in increased cleavage of PARP1 protein] (PMID 15607733, 16059913)
- Okadaic Acid inhibits the reaction [Amiloride promotes the reaction [TNFSF10 protein results in increased cleavage of PARP1 protein]] (PMID 16059913)
- Amiloride results in decreased activity of [PKD2 protein binds to PKD2 protein] (PMID 19193631)
- Amiloride results in decreased activity of [PKD2 protein binds to TRPC1 protein] (PMID 19193631)
- Amiloride inhibits the reaction [PLAU protein results in increased degradation of PLG protein] (PMID 14644129)
- Okadaic Acid inhibits the reaction [Amiloride results in decreased phosphorylation of PPP1CA protein] (PMID 16059913)
- Amiloride inhibits the reaction [lipopolysaccharide, E coli O55-B5 affects the localization of and results in increased activity of RELA protein] (PMID 12107048)
- Amiloride inhibits the reaction [[SCNN1A protein binds to SCNN1B protein binds to SCNN1G protein] which results in increased transport of Sodium] (PMID 18665318)
- Amiloride results in decreased activity of [SCNN1A binds to SCNN1B binds to SCNN1G binds to SCNN1D] (PMID 19359370)
- Amiloride results in decreased activity of [SCNN1A protein binds to SCNN1B protein binds to SCNN1G protein] (PMID 18398334, 18665318)
- Amiloride inhibits the reaction [SLC22A2 protein results in increased uptake of 4-(4-dimethylaminostyryl)-1-methylpyridinium] (PMID 21599003)
- Amiloride inhibits the reaction [Cisplatin results in increased degradation of SLC31A1 protein] (PMID 17108132)
- Amiloride inhibits the reaction [SLC47A1 protein results in increased uptake of 1-Methyl-4-phenylpyridinium] (PMID 22419765)
- Amiloride inhibits the reaction [SLC47A2 protein results in increased uptake of 1-Methyl-4-phenylpyridinium] (PMID 22419765)

Effects on cell and tissue processes:
- Amiloride promotes the reaction [TNFSF10 protein results in increased apoptotic process], in HeLa Cells (PMID 15607733)
- Amiloride promotes the reaction [TNFSF10 protein results in increased apoptotic process], in Prostate, Cell Line, Tumor (PMID 15607733)
- Amiloride results in increased cell cycle, in HL-60 Cells (PMID 9458082)
- Amiloride results in decreased cellular metabolic process, in Hep G2 Cells (PMID 36617552)
- Amiloride results in decreased cellular metabolic process, in Hepatocytes, Cell Line, Tumor (PMID 36617552)
- Amiloride affects chloride transmembrane transport, in Lung, Epithelial Cells, Cells, Cultured (PMID 28411035)
- Amiloride inhibits the reaction [indacrinone results in increased monoatomic ion transport] (PMID 7389253)
- [Amiloride co-treated with indacrinone] results in increased positive regulation of urine volume (PMID 7389253)
- Amiloride affects regulation of potassium ion transmembrane transport, in Lung, Epithelial Cells, Cells, Cultured (PMID 28411035)
- Amiloride affects regulation of sodium ion transmembrane transport, in Lung, Epithelial Cells, Cells, Cultured (PMID 28411035)
- Amiloride results in increased renal sodium excretion, in Nephrons (PMID 2138237)
- Amiloride results in increased renal sodium excretion, in Urine (PMID 21368750)
- Amiloride results in decreased sodium ion transmembrane transport, in Lung, Epithelial Cells, Cells, Cultured (PMID 28411035)
- Amiloride results in decreased sodium ion transport, in Nose, Epithelial Cells (PMID 25946147)
- Oxygen deficiency affects the reaction [Amiloride results in decreased sodium ion transport], in Nose, Epithelial Cells (PMID 25946147)
- Amiloride results in decreased sodium:potassium:chloride symporter activity, in Lung, Epithelial Cells, Cells, Cultured (PMID 28411035)
- Air Pollutants, Occupational promotes the reaction [Amiloride results in decreased transepithelial transport], in Lung, Epithelial Cells, Cells, Cultured (PMID 28411035)
- [Amiloride co-treated with Air Pollutants, Occupational] results in decreased transepithelial transport, in Lung, Epithelial Cells, Cells, Cultured (PMID 28411035)
- [Amiloride co-treated with Particulate Matter] results in decreased transepithelial transport, in Lung, Epithelial Cells, Cells, Cultured (PMID 28411035)
- Amiloride results in decreased transepithelial transport, in Lung, Epithelial Cells, Cells, Cultured (PMID 28411035)
- Particulate Matter promotes the reaction [Amiloride results in decreased transepithelial transport], in Lung, Epithelial Cells, Cells, Cultured (PMID 28411035)
